Rbbp8 (MGI:MGI:2442995)
GO-CAM causal activity model. Organism: Mus musculus.

Annotated activities:
- Rbbp8 acts causally upstream of or within G1/S transition of mitotic cell cycle [PMID 15831459]
- Rbbp8 acts causally upstream of or within blastocyst hatching [PMID 15831459]